NRE1 (SGD:S000001474)
Organism: Saccharomyces cerevisiae S288C
Type: Gene Ontology causal activity model

Other statements:
- NRE1 (located in cytoplasm) [PMID 14562095]